fomesafen
organism not stated, Comparative Toxicogenomics Database, MeSH C088563

Fomesafen results in decreased activity of protein:
- PPOX (PMID 8653563)
